Text mining of the figure suggests these Homo sapiens genes: GPI, GCLC, H6PD, GSS, PGLS, PGD
Text mining of the figure suggests these Mus musculus genes: Gclc, H6pd, Gss, Pgls, Pgd

Caption: The right side of the diagram is a depiction of the pentose phosphate pathway, which generates the NADPH needed to transform oxidized glutathione back to the reduced form.
Paper: Chicken hepatic response to chronic heat stress using integrated transcriptome and metabolome analysis. Sara F. Jastrebski, et al. PLoS One. 2017;12(7):e0181900. PMC5536301, F7
Pathway figure: Chicken hepatic response to chronic heat stress using integrated transcriptome and metabolome analysis
